Regulon: SO1578 regulon
Organism: Shewanella amazonensis SB2B
Source: RegPrecise 3
Regulator type: Transcription factor
Regulation mode: repressor
Size: 3 genes in 2 operons
Method: comparative genomics reconstruction; positions are relative to the first gene's start codon
Biological process: Glutathione metabolism
Regulator family: TetR
Regulator locus tag: Sama_1089
Regulog: SO1578 - Shewanellaceae

Regulated operons:
- SO1577-SO1576. Sites: TTGACCGTTCGTTCAGTTAT at -66 (score 5.5); CTAACCGATCGTTCAGATAA at -31 (score 6.2). Genes: SO1577 (Sama_1088): Glutathione S-transferase (EC 2.5.1.18); SO1576 (Sama_1087): Glutathione S-transferase (EC 2.5.1.18).
- SO1578. Sites: TTATCTGAACGATCGGTTAG at -103 (score 6.2); ATAACTGAACGAACGGTCAA at -68 (score 5.5). Genes: SO1578 (Sama_1089): Transcriptional regulator, TetR family.
